Organism: Homo sapiens

Regulation collected from pathway and interaction resources:
STAT1 (Signal transducer and activator of transcription 1-alpha/beta) induces transcription of [this gene product] [ARACNe-GTEx, DoRothEA-A, ORegAnno, PAZAR, DoRothEA confidence A; PMID 22951020]

Intercellular roles and location: intracellular

Target: DDX50
Identifier: Q9BQ39
Protein name: ATP-dependent RNA helicase DDX50